MNXR198673: RXN-7282.c

Reaction: (2E)-2-hydroxypenta-2,4-dienoate (MNXM1107795) = 2-keto-4-pentenoate (MNXM1364413)
Mass and charge balanced.
Compounds:
- (2E)-2-hydroxypenta-2,4-dienoate (MNXM1107795; chebi:60886), C5H5O3, charge -1, SMILES C=C/C=C(/O)C(=O)[O-]
- 2-keto-4-pentenoate (MNXM1364413; seedM:cpd27712), C5H5O3, charge -1, SMILES C=CCC(=O)C(=O)[O-]

The same reaction in each source database:
- ModelSEED rxn24278 (RXN-7282.c): Oxopent-4-enoate = 2-keto-4-pentenoate
